Pathway figure: Plant NIGT1/HRS1/HHO Transcription Factors: Key Regulators with Multiple Roles in Plant Growth, Development, and Stress Responses
Paper: Plant NIGT1/HRS1/HHO Transcription Factors: Key Regulators with Multiple Roles in Plant Growth, Development, and Stress Responses. Qian Li, et al. Int J Mol Sci. 2021 Aug;22(16):8685. PMC8395448, F2

Caption: Simplified schematic of NIGT1/HRS1/HHO TFs involved in multifunctional regulation in plants. (A) The black arrow: Nitrate transporter NRT can increase the content of nitrate and can enhance the expression of the nitrate response transcription factors and induce the expression of NIGT1/HRS1/HHO family genes to inhibit the N starvation response. The red arrow: NIGT1/HRS1/HHO TFs can inhibit the expression of SPX and can induce the expression of PHR1 to promote PSR. The blue arrow: Under Pi deficiency, PSR can promote the expression of NIGT1/HRS1/HHO TFs to inhibit nitrate absorption and primary root growth. (B–E) Functions of NIGT1/HRS1/HHO TFs in plant growth and development. (B) HRS1 can promote seed germination by inhibiting ABA signaling. (C) HHO2 can increase the expression of CuAOζ and promotes IBA to enhance lateral root growth. (D) NIGT1/HRS1/HHO TFs are involved in flowering by coordinating temperature and light. SVP can promote the expression of HHO4. HHO4 can interact with JMJ30. Protein complex of HHO4 and JMJ30 repress the expression of FT gene to inhibit flowering. (E) HHO5 can interact with ULT1 and can inhibit the expression of WUS to participate in the homeostasis of floral meristems and the growth and development of floral organs. (F,G) Functions of NIGT1/HRS1/HHO TFs in abiotic stress. (F) The expression of HRS1 and OsNIGT1 are repressed under salt stress. Mutants of HRS1 and OsNIGT1 can enhance tolerance to salt stress. (G) VaAQ can improve low temperature tolerance. VaAQ increased the synthesis of RFOs by increasing GoLS activity to improve low temperature tolerance. VaAQ also regulates the expression of the CBFs or DREBs and improves tolerance to low temperature stress through the ABA pathway. Promoting and repressive effects are indicated by → and ┤, respectively, and P deficiency is denoted by -P.
